GK: innate immunity interactions
Curated in InnateDB. Organism: Homo sapiens.

GK interacts with NR4A1 (physical association). pull down, epithelial cell, embryonic kidney cell line, PMID 21988832; coimmunoprecipitation, epithelial cell, embryonic kidney cell line, PMID 21988832